Automatic matches of the figure's words to Homo sapiens gene names (unchecked): STAT1, STAT2, STAT5B, STAT5A, STAT4, STAT3, STAT6, PRDX4, PRDX1, IGF2BP1, IL6, SOCS5, SOCS1, CEBPD, CEBPA, PIAS1, BCL6, EYA2, EYA1, BPTF, BRWD3, PHIP, REST, UBAP2, SRC, CSK

Caption: The Drosophila Jak/STAT signaling components and the corresponding human homologs and their protein families. Interleukin or cytokine (the Upd family in flies) binds to its signaling receptor (Dome in flies), which activates the associated Jak (fly Hop) and triggers a chain of events. Activated Jak phosphorylates other Jaks and the receptor, creating a binding site for STAT proteins. Recruited STAT proteins (fly STAT92E), are then phosphorylated. The phospho-STATs dimerize and translocate to the nucleus. The STAT DNA binding domain recognizes promoter and enhancer regions of target genes, resulting in their transcriptional activation. The table above the figure lists the core components of the canonical pathway. The table to the right delineates key regulators of the fly Jak/STAT pathway, their respective human homologs, and their protein families. Positive regulators are listed in green font, negative regulators are in red. See text for details.
Paper: Drosophila Jak/STAT Signaling: Regulation and Relevance in Human Cancer and Metastasis. Sunny Trivedi, et al. Int J Mol Sci. 2018 Dec;19(12):4056. PMC6320922, Figure 1
Pathway figure: Drosophila Jak/STAT signaling components and the corresponding human homologs and their protein families
